# NrtR regulon

Organism: Roseiflexus sp. RS-1
Source: RegPrecise 3
Regulator type: Transcription factor
Regulation mode: repressor
Size: 7 genes in 4 operons
Method: comparative genomics reconstruction; positions are relative to the first gene's start codon

Regulated operons:
- nadE. Site: AAAGTGTTATACTGACACCAA at -59 (score 5.8). Genes: nadE (RoseRS_2679): NAD synthetase (EC 6.3.1.5).
- nadC-nadA-nadB. Sites: ATAGAGTAACATTGACACTAA at -65 (score 6.2); ATAGTGTAAAAATGACACTAA at -11 (score 6.6). Genes: nadC (RoseRS_0439): Quinolinate phosphoribosyltransferase (EC 2.4.2.19); nadA (RoseRS_0438): Quinolinate synthetase (EC 4.1.99.-); nadB (RoseRS_0437): L-aspartate oxidase (EC 1.4.3.16).
- nrtR-pncA. Site: TTATTGTTGCAATGACACTAA at -34 (score 5.5). Genes: nrtR (RoseRS_0145): Nudix-related transcriptional regulator NrtR; pncA (RoseRS_0144): Nicotinamidase (EC 3.5.1.19).
- RoseRS_1316. Site: ATAGTGTCAATATAACAATAA at -41 (score 6.1). Genes: RoseRS_1316: Nicotinate phosphoribosyltransferase (EC 2.4.2.11).

Biological process: NAD biosynthesis
Effector: Adenosine diphosphate ribose
Regulator family: NrtR
Regulator locus tag: RoseRS_0145
Regulog: NrtR - Chloroflexia
